A compound

## Properties
  Formula: C8H15NO7
  Exact mass: 237.0849
  Mol weight: 237.21

## Reactions
  N-Acetyl-D-galactosamine + Oxygen + H2O <=> this compound + Hydrogen peroxide (R12975, EC 1.1.3.29)
  N-Acetyl-D-galactosamino-1,5-lactone + H2O <=> this compound (R12977, EC 1.1.3.29)

This compound is N-acetyl-D-galactosaminate.
KEGG compound C03408

## Cross-references
  PubChem: 6237
  ChEBI: 28655 38440
  J-GLOBAL: J2.705.023I
